NDUFB6: pathway-derived functional interactions
Reactome functional interaction network. Organism: Homo sapiens.

NDUFB6 is acted on by [activation] COQ10A, COQ10B, DMAC1, DMAC2, FOXRED1, SFXN4.
NDUFB6 is functionally linked, without direction, to [same complex, shared input] ACAD9, COA1, ECSIT, MT-ND1, MT-ND2, MT-ND3, MT-ND4, MT-ND5, MT-ND6, NDUFA1, NDUFA10, NDUFA11, NDUFA12, NDUFA13, NDUFA2, NDUFA3, NDUFA5, NDUFA6, NDUFA7, NDUFA8, NDUFA9, NDUFAB1, NDUFAF1, NDUFAF2, NDUFAF3, NDUFAF4, NDUFAF5, NDUFAF6, NDUFAF7, NDUFB1, NDUFB10, NDUFB11, NDUFB2, NDUFB3, NDUFB4, NDUFB5, NDUFB7, NDUFB8, NDUFB9, NDUFC1, NDUFC2, NDUFS1, NDUFS2, NDUFS3, NDUFS4, NDUFS5, NDUFS6, NDUFS7, NDUFS8, NDUFV1, NDUFV2, NDUFV3, TIMMDC1, TMEM126B, TMEM186, YME1L1.